Protein GRINL1A (gene GRINL1A, UniProt Q17QE3, BMDBP02558)

Organism: Bos taurus
Type: enzyme
General function: Involved in DNA-directed RNA polymerase activity
Specific function: Appears to be a stable component of the Pol II(G) complex form of RNA polymerase II (Pol II). Pol II synthesizes mRNA precursors and many functional non-coding RNAs and is the central component of the basal RNA polymerase II transcription machinery. May play a role in Mediator complex-dependent regulation of transcription activation. Acts in vitro as a negative regulator of transcriptional activation; this repression is relieved by the Mediator complex, which restores Pol II(G) activator-dependent transcription to a level equivalent to that of Pol II.

Associated metabolites:
D-Glutamic acid